Reaction: eicosanoyl-CoA + H2O = H(+) + eicosanoate + CoA
Mass and charge balanced.
Compounds:
- eicosanoyl-CoA (MNXM1103962; chebi:57380), C41H70N7O17P3S, charge -4, SMILES CCCCCCCCCCCCCCCCCCCC(=O)SCCNC(=O)CCNC(=O)[C@H](O)C(C)(C)COP(=O)([O-])OP(=O)([O-])OC[C@H]1O[C@@H](N2C=NC3=C2N=CN=C3N)[C@H](O)[C@@H]1OP(=O)([O-])[O-]
- H2O (WATER; mnx:WATER), H2O, charge 0, SMILES [H]O[H]
- H(+) (MNXM1; mnx:PROTON), H, charge 1, SMILES [H+]
- eicosanoate (MNXM2976; chebi:32360), C20H39O2, charge -1, SMILES CCCCCCCCCCCCCCCCCCCC(=O)[O-]
- CoA (MNXM727276; chebi:57287), C21H32N7O16P3S, charge -4, SMILES CC(C)(COP(=O)([O-])OP(=O)([O-])OC[C@H]1O[C@@H](N2C=NC3=C2N=CN=C3N)[C@H](O)[C@@H]1OP(=O)([O-])[O-])[C@@H](O)C(=O)NCCC(=O)NCCS

The same reaction in each source database:
- BiGG: Coenzyme A + H+ + Arachidic acid = H2O H2O + Arachidyl coenzyme A
- KEGG: Eicosanoyl-CoA + H2O <=> CoA + Icosanoic acid
- MetaCyc: arachidoyl-CoA + H2O => arachidate + coenzyme A + H+
- Rhea: eicosanoyl-CoA + H2O = eicosanoate + CoA + H(+)
- SABIO-RK: H2O + Eicosanoyl-CoA = Coenzyme A + Arachidic acid
- ModelSEED: H2O + Icosanoyl-CoA = CoA + H+ + Arachidic acid
- VMH: Water + arachidyl coenzyme A => h + Coenzyme A + arachidate

Names: Palmitoyl Coenzyme A Hydrolase; RE0577; icosanoyl-CoA hydrolase; Icosanoyl-CoA hydrolase; R08175; arachidoyl-CoA hydrolase; RXN-9629.m; RXN-9629.x; palmitoyl-CoA hydrolase
EC numbers: 3.1.2.2 (palmitoyl-CoA hydrolase)
Source identifiers: BiGG RE0577C, BiGG RE0577M, BiGG RE0577X, KEGG R08175, MetaCyc RXN-9629, Rhea 40147, SABIO-RK 6594, ModelSEED rxn11710, ModelSEED rxn17806, ModelSEED rxn25713, VMH RE0577C, VMH RE0577M, VMH RE0577X
MetaNetX MNXR188754
